Equation: 2 ATP = 3',3'-c-di-AMP + 2 diphosphate
Left side:
- 2 x ATP [ATP(4−)]: CHEBI:30616; formula C10H12N5O13P3, charge -4; SMILES Nc1ncnc2c1ncn2[C@@H]1O[C@H](COP(=O)([O-])OP(=O)([O-])OP(=O)([O-])[O-])[C@@H](O)[C@H]1O
Right side:
- 3',3'-c-di-AMP [cyclic di-AMP(2−)]: CHEBI:71500; formula C20H22N10O12P2, charge -2; SMILES Nc1ncnc2c1ncn2[C@@H]1O[C@@H]2COP(=O)([O-])O[C@H]3[C@@H](O)[C@H](n4cnc5c(N)ncnc54)O[C@@H]3COP(=O)([O-])O[C@H]2[C@H]1O
- 2 x diphosphate [diphosphate(3−)]: CHEBI:33019; formula HO7P2, charge -3; SMILES O=P([O-])([O-])OP(=O)([O-])O
Reaction SMILES (left to right): NC1=NC=NC2=C1N=CN2[C@@H]1O[C@H](COP(=O)([O-])OP(=O)([O-])OP(=O)([O-])[O-])[C@@H](O)[C@H]1O.NC1=NC=NC2=C1N=CN2[C@@H]1O[C@H](COP(=O)([O-])OP(=O)([O-])OP(=O)([O-])[O-])[C@@H](O)[C@H]1O>>NC1=NC=NC2=C1/N=C\N2[C@@H]1O[C@@H]2COP(=O)([O-])O[C@H]3[C@@H](O)[C@H](N4/C=N\C5=C4N=CN=C5N)O[C@@H]3COP(=O)([O-])O[C@H]2[C@H]1O.O=P([O-])([O-])OP(=O)([O-])O.O=P([O-])([O-])OP(=O)([O-])O
Status: approved, chemically balanced.

Enzymes curated in Swiss-Prot (83 proteins, 81 organisms):
- Bacillus subtilis (strain 168): cdaS (O31854; by sequence model); disA (P37573; experimental; PMID:18439896, PMID:34073022); cdaA (Q45589; by sequence model)
- Bacillus thuringiensis (strain BMB171): cdaS (D5TM67; experimental; PMID:26441857)
- Bradyrhizobium diazoefficiens (strain JCM 10833 / BCRC 13528 / IAM 13628 / NBRC 14792 / USDA 110): cdnG (Q89Y83; physiological direction left-to-right; experimental; PMID:34077735)
- Elizabethkingia meningoseptica (Chryseobacterium meningosepticum): cdnE01 (P0DSP2; physiological direction left-to-right; experimental; PMID:30787435)
- Escherichia albertii: cdnB (P0DXA3; physiological direction left-to-right; experimental; PMID:30787435)
- Escherichia coli (strain MS 115-1): cdnC (D7Y2H2; physiological direction left-to-right; experimental; PMID:31932165)
- Haloferax volcanii (strain ATCC 29605 / DSM 3757 / JCM 8879 / NBRC 14742 / NCIMB 2012 / VKM B-1768 / DS2) (Halobacterium volcanii): dacZ (D4GZM5; experimental; PMID:30884174)
- Mus musculus (Mouse): Adcy7 (P51829; physiological direction left-to-right; experimental; PMID:40419769)
- Mycobacterium tuberculosis (strain ATCC 25618 / H37Rv): disA (P9WNW5; experimental; PMID:22529992)
- Mycolicibacterium smegmatis (strain ATCC 700084 / mc(2)155) (Mycobacterium smegmatis): disA (A0R564; experimental; PMID:23760274)
- Pseudomonas aeruginosa: cdnD (P0DTF7; physiological direction left-to-right; experimental; PMID:31932165)
- Stylophora pistillata (Smooth cauliflower coral): (P0DXC0; physiological direction left-to-right; experimental; PMID:37379839)
- Thermotoga maritima (strain ATCC 43589 / DSM 3109 / JCM 10099 / NBRC 100826 / MSB8): disA (Q9WY43; experimental; PMID:18439896)
- Acetivibrio thermocellus (strain ATCC 27405 / DSM 1237 / JCM 9322 / NBRC 103400 / NCIMB 10682 / NRRL B-4536 / VPI 7372) (Clostridium thermocellum): disA (A3DGC7; by sequence model)
- Acidothermus cellulolyticus (strain ATCC 43068 / DSM 8971 / 11B): disA (A0LRE3; by sequence model)
- Bacillus anthracis: disA (Q81VV7; by sequence model)
- Bacillus anthracis (strain A0248): disA (C3P9M9; by sequence model)
- Bacillus anthracis (strain CDC 684 / NRRL 3495): disA (C3LJ56; by sequence model)
- Bacillus cereus (strain 03BB102): disA (C1ET13; by sequence model)
- Bacillus cereus (strain AH187): disA (B7HQR7; by sequence model)
- Bacillus cereus (strain AH820): disA (B7JK90; by sequence model)
- Bacillus cereus (strain ATCC 10987 / NRS 248): disA (Q73FC3; by sequence model)
- Bacillus cereus (strain ATCC 14579 / DSM 31 / CCUG 7414 / JCM 2152 / NBRC 15305 / NCIMB 9373 / NCTC 2599 / NRRL B-3711): disA (Q81J64; by sequence model)
- Bacillus cereus (strain B4264): disA (B7HJ22; by sequence model)
- Bacillus cereus (strain G9842): disA (B7ISZ3; by sequence model)
- Bacillus cereus (strain Q1): disA (B9IZG8; by sequence model)
- Bacillus cereus (strain ZK / E33L): disA (Q63HB6; by sequence model)
- Bacillus licheniformis (strain ATCC 14580 / DSM 13 / JCM 2505 / CCUG 7422 / NBRC 12200 / NCIMB 9375 / NCTC 10341 / NRRL NRS-1264 / Gibson 46): disA (Q65PD4; by sequence model)
- Bacillus mycoides (strain KBAB4) (Bacillus weihenstephanensis): disA (A9VN96; by sequence model)
- Bacillus pumilus (strain SAFR-032): disA (A8F956; by sequence model)
- Bacillus thuringiensis (strain Al Hakam): disA (A0R8F5; by sequence model)
- Bacillus thuringiensis subsp. konkukian (strain 97-27): disA (Q6HPT4; by sequence model)
- Beutenbergia cavernae (strain ATCC BAA-8 / DSM 12333 / CCUG 43141 / JCM 11478 / NBRC 16432 / NCIMB 13614 / HKI 0122): disA (C5C1B3; by sequence model)
- Bos taurus (Bovine): ADCY7 (Q29450; physiological direction left-to-right; by similarity)
- Carboxydothermus hydrogenoformans (strain ATCC BAA-161 / DSM 6008 / Z-2901): disA (Q3A9N3; by sequence model)
- Clostridioides difficile (strain 630) (Peptoclostridium difficile): disA (Q18CB2; by sequence model)
- Clostridium acetobutylicum (strain ATCC 824 / DSM 792 / JCM 1419 / IAM 19013 / LMG 5710 / NBRC 13948 / NRRL B-527 / VKM B-1787 / 2291 / W): disA (Q97EC6; by sequence model)
- Clostridium beijerinckii (strain ATCC 51743 / NCIMB 8052) (Clostridium acetobutylicum): disA (A6LPN7; by sequence model)
- Clostridium botulinum (strain 657 / Type Ba4): disA (C3KVS9; by sequence model)
- Clostridium botulinum (strain ATCC 19397 / Type A): disA (A7FZ95; by sequence model)
- Clostridium botulinum (strain Alaska E43 / Type E3): disA (B2UY85; by sequence model)
- Clostridium botulinum (strain Eklund 17B / Type B): disA (B2TIF1; by sequence model)
- Clostridium botulinum (strain Hall / ATCC 3502 / NCTC 13319 / Type A): disA (A5I7N4; by sequence model)
- Clostridium botulinum (strain Kyoto / Type A2): disA (C1FNB1; by sequence model)
- Clostridium botulinum (strain Langeland / NCTC 10281 / Type F): disA (A7GJA2; by sequence model)
- Clostridium botulinum (strain Loch Maree / Type A3): disA (B1KTB1; by sequence model)
- Clostridium botulinum (strain Okra / Type B1): disA (B1IGI2; by sequence model)
- Clostridium kluyveri (strain ATCC 8527 / DSM 555 / NBRC 12016 / NCIMB 10680 / K1): disA (A5N4M2; by sequence model)
- Clostridium perfringens (strain 13 / Type A): disA (Q8XHQ0; by sequence model)
- Clostridium perfringens (strain SM101 / Type A): disA (Q0SQB6; by sequence model)
- Clostridium tetani (strain Massachusetts / E88): disA (Q890L8; by sequence model)
- Corynebacterium efficiens (strain DSM 44549 / YS-314 / AJ 12310 / JCM 11189 / NBRC 100395): disA (Q8FMH9; by sequence model)
- Corynebacterium glutamicum (strain ATCC 13032 / DSM 20300 / JCM 1318 / BCRC 11384 / CCUG 27702 / LMG 3730 / NBRC 12168 / NCIMB 10025 / NRRL B-2784 / 534): disA (Q8NMB2; by sequence model)
- Corynebacterium glutamicum (strain R): disA (A4QH66; by sequence model)
- Cutibacterium acnes (strain DSM 16379 / KPA171202) (Propionibacterium acnes): disA (Q6AAZ9; by sequence model)
- Frankia alni (strain DSM 45986 / CECT 9034 / ACN14a): disA (Q0RBN2; by sequence model)
- Frankia casuarinae (strain DSM 45818 / CECT 9043 / HFP020203 / CcI3): disA (Q2J537; by sequence model)
- Fusobacterium nucleatum subsp. nucleatum (strain ATCC 25586 / DSM 15643 / BCRC 10681 / CIP 101130 / JCM 8532 / KCTC 2640 / LMG 13131 / VPI 4355): disA (Q8RGW9; by sequence model)
- Halalkalibacterium halodurans (strain ATCC BAA-125 / DSM 18197 / FERM 7344 / JCM 9153 / C-125) (Bacillus halodurans): disA (Q9KGG0; by sequence model)
- Homo sapiens (Human): ADCY7 (P51828; physiological direction left-to-right; by similarity)
- Kineococcus radiotolerans (strain ATCC BAA-149 / DSM 14245 / SRS30216): disA (A6W5K2; by sequence model)
- Listeria monocytogenes serotype 1/2a (strain 10403S): dacA (A0A0H3GM48; by sequence model)
- Listeria monocytogenes serovar 1/2a (strain ATCC BAA-679 / EGD-e): dacA (Q8Y5E4; by sequence model)
- Methanocaldococcus jannaschii (strain ATCC 43067 / DSM 2661 / JAL-1 / JCM 10045 / NBRC 100440) (Methanococcus jannaschii): dacZ (Q58408; by sequence model)
- Mycobacterium avium (strain 104): disA (A0QAA9; by sequence model)
- Mycobacterium bovis (strain ATCC BAA-935 / AF2122/97): disA (Q7TW52; by sequence model)
- Mycobacterium bovis (strain BCG / Pasteur 1173P2): disA (A1KPS2; by sequence model)
- Mycobacterium bovis (strain BCG / Tokyo 172 / ATCC 35737 / TMC 1019): disA (C1AI45; by sequence model)
- Mycobacterium tuberculosis (strain ATCC 25177 / H37Ra): disA (A5U8R1; by sequence model)
- Mycobacterium tuberculosis (strain CDC 1551 / Oshkosh): disA (P9WNW4; by sequence model)
- Mycolicibacterium paratuberculosis (strain ATCC BAA-968 / K-10) (Mycobacterium paratuberculosis): disA (Q743W9; by sequence model)
- Mycoplasmoides genitalium (strain ATCC 33530 / DSM 19775 / NCTC 10195 / G37) (Mycoplasma genitalium): dacB (P47351; by sequence model)
- Mycoplasmoides pneumoniae (strain ATCC 29342 / M129 / Subtype 1) (Mycoplasma pneumoniae): dacB (P75528; by sequence model)
- Parafrankia sp. (strain EAN1pec): disA (A8LF79; by sequence model)
- Shouchella clausii (strain KSM-K16) (Alkalihalobacillus clausii): disA (Q5WLT9; by sequence model)
- Streptomyces avermitilis (strain ATCC 31267 / DSM 46492 / JCM 5070 / NBRC 14893 / NCIMB 12804 / NRRL 8165 / MA-4680): disA (Q82EA6; by sequence model)
- Streptomyces coelicolor (strain ATCC BAA-471 / A3(2) / M145): disA (Q9X8L6; by sequence model)
- Streptomyces griseus subsp. griseus (strain JCM 4626 / CBS 651.72 / NBRC 13350 / KCC S-0626 / ISP 5235): disA (B1VSK3; by sequence model)
- Symbiobacterium thermophilum (strain DSM 24528 / JCM 14929 / IAM 14863 / T): disA (Q67JP1; by sequence model)
- Thermotoga neapolitana (strain ATCC 49049 / DSM 4359 / NBRC 107923 / NS-E): disA (B9K6S9; by sequence model)
- Thermotoga petrophila (strain ATCC BAA-488 / DSM 13995 / JCM 10881 / RKU-1): disA (A5IKM1; by sequence model)

Literature: PMID:30884174, PMID:37379839, PMID:18439896, PMID:20508090

Enzyme classification: EC 2.7.7.85, diadenylate cyclase
Gene Ontology function: GO:0106408 diadenylate cyclase activity
Cross-references: KEGG R10342; MetaCyc RXN-14338
Rhea entry RHEA:35655.
